MNXR165473: CDP-diacylglycerol--inositol 3-phosphatidyltransferase

Reaction: CMP + a 1,2-diacyl-sn-glycero-3-phospho-(1D-myo-inositol) + H(+) = myo-inositol + a CDP-1,2-diacyl-sn-glycerol
Mass and charge balanced.
EC numbers: 2.7.8.11 (CDP-diacylglycerol--inositol 3-phosphatidyltransferase)

The same reaction in each source database:
- Rhea 11580: a CDP-1,2-diacyl-sn-glycerol + myo-inositol = a 1,2-diacyl-sn-glycero-3-phospho-(1D-myo-inositol) + CMP + H(+)
